Pitx2 (paired-like homeodomain transcription factor 2)
Mus musculus, PhosphoSitePlus regulatory sites

Protein type: Cell cycle regulation; DNA-binding; Motility/polarity/chemotaxis; Transcription factor
UniProt: P97474

Modified sites with a known effect (1):
- T90 phosphorylation: KRQRRQRtHFTSQQL | domain Homeodomain | function: molecular association, regulation | process: cell growth, inhibited; cell differentiation, induced; RNA stability, inhibited | protein binding: 14-3-3 zeta (induced); HuR (disrupted) | PMID 20019746
